A compound

Properties
  Formula: C4H6O3
  Exact mass: 102.0317
  Mol weight: 102.09

Reactions
  this compound + CoA + NAD+ <=> Propanoyl-CoA + CO2 + NADH + H+ (R00922, EC 1.2.1.27)
  3-Hydroxy-2-methylpropanoate + NAD+ <=> this compound + NADH + H+ (R02047, EC 1.1.1.31)
  (R)-3-Amino-2-methylpropanoate + Pyruvate <=> this compound + L-Alanine (R02050, EC 2.6.1.40)

Pathways
  Valine, leucine and isoleucine degradation (map00280)

Classification
  Lipids > FA  Fatty acyls > FA01 Fatty Acids and Conjugates > FA0106 Oxo fatty acids

Name of this compound: 2-Methyl-3-oxopropanoate
KEGG compound C00349
Also called: 3-Oxo-2-methylpropanoate; Methylmalonate semialdehyde

Comment
  (S)-Methylmalonate semialdehyde
  (R)-Methylmalonate semialdehyde
  (non-enzymatic racemization, see)

Cross-references
  PubChem: 3642
  ChEBI: 16256
  LIPIDMAPS: LMFA01060193
  J-GLOBAL: J707.628B
